decreased methylation of dopamine transporter promoter leads to obesity
Key event relationship 1619, AOP-Wiki
Upstream event: decreased methylation of dopamine transporter promoter
Downstream event: obesity

Part of:
- Epigenetic modification of PPARG leading to adipogenesis (AOP 72)